Organism: Oryza sativa

Steps in order:

(1) campesterol->campest-4-en-3beta-ol
Equation: campesterol => campest-4-en-3beta-ol
Compartment: cytosol
Campesterol is converted into campest-4-en-3beta-ol by enzymatic activity of an unknown gene product.
Next: step 2

(2) campest-4-en-3beta-ol->campest-4-en-3-one
Equation: campest-4-en-3beta-ol => campest-4-en-3-one
Compartment: cytosol
Next: step 3, step 4

(3) campest-4-en-3-one+O2+NADPH->(22alpha)-hydroxy-campest-4-en-3-one+H2O+NADP+
Equation: campest-4-en-3-one + NADPH + H+ + O2 => (22alpha)-hydroxy-campest-4-en-3-one + H2O + NADP+
Compartment: cytosol
Enzyme or catalyst: campesterol 22alpha-hydroxylase, oxidoreductase activity, acting on paired donors, with incorporation or reduction of molecular oxygen, NAD(P)H as one donor, and incorporation of one atom of oxygen (EC 1.14.13)
Campest-4-en-3-one is converted into (22alpha)-hydroxy-campest-4-en-3-one by enzymatic activity of campesterol 22alpha-hydroxylase.
Where:
  (22alpha)-hydroxy-campest-4-en-3-one = (22S)-22-hydroxycampest-4-en-3-one
  campesterol 22alpha-hydroxylase = any of campesterol 22alpha-hydroxylase like cytochrome P450 (LOC_OS03G12660.1) (CYP90B2), campesterol 22alpha-hydroxylase like cytochrome P450 (LOC_Os01g10040) (CYP90D2), campesterol 22alpha-hydroxylase like cytochrome P450 (LOC_Os05g11130)
PMID: 22963251
Next: step 10

(4) campest-4-en-3-one+NADPH->(5alpha)-campestan-3-one+NADP+
Equation: campest-4-en-3-one + NADPH + H+ => (5alpha)-campestan-3-one + NADP+
Compartment: cytosol
Enzyme or catalyst: 3-oxo-5-alpha-steroid 4-dehydrogenase (LOC_OS01G63260.1) (Os01g0851600), oxidoreductase activity, acting on the CH-CH group of donors, NAD or NADP as acceptor (EC 1.3.1)
Campest-4-en-3-one is converted into (5alpha)-campestan-3-one by enzymatic activity of 3-oxo-5-alpha-steroid 4-dehydrogenase.
PMID: 22963251
Next: step 6, step 5

(5) (5alpha)-campestan-3-one+O2+NADPH->(22alpha)-hydroxy-5alpha-campestan-3-one+H2O+NADP+
Equation: (5alpha)-campestan-3-one + O2 + NADPH + H+ => (22alpha)-hydroxy-5alpha-campestan-3-one + NADP+ + H2O
Compartment: cytosol
Enzyme or catalyst: campesterol 22alpha-hydroxylase, oxidoreductase activity, acting on paired donors, with incorporation or reduction of molecular oxygen, NAD(P)H as one donor, and incorporation of one atom of oxygen (EC 1.14.13)
(5alpha)-campestan-3-one is converted into (22alpha)-hydroxy-5alpha-campestan-3-one by enzymatic activity of campesterol 22alpha-hydroxylase.
Where:
  (22alpha)-hydroxy-5alpha-campestan-3-one = (5alpha,22S,24R)-22-hydroxyergostan-3-one
PMID: 22963251
Next: step 11

(6) (5alpha)-campestan-3-one->campestanol
Equation: (5alpha)-campestan-3-one => campestanol
Compartment: cytosol
Next: step 7

(7) campestanol+O2+NADPH->6-deoxocathasterone+H2O+NADP+
Equation: campestanol + O2 + NADPH + H+ => 6-deoxocathasterone + NADP+ + H2O
Compartment: cytosol
Enzyme or catalyst: campesterol 22alpha-hydroxylase, oxidoreductase activity, acting on paired donors, with incorporation or reduction of molecular oxygen, NAD(P)H as one donor, and incorporation of one atom of oxygen (EC 1.14.13)
Campestanol is converted into 6-deoxocathasterone by enzymatic activity of campesterol 22alpha-hydroxylase.
Where:
  6-deoxocathasterone = 6-deoxycathasterone
PMID: 22963251
Next: step 12

(8) campesterol+O2+NADPH->(22alpha)-hydroxy-campesterol+H2O+NADP+
Equation: campesterol + NADPH + H+ + O2 => (22alpha)-hydroxy-campesterol + H2O + NADP+
Compartment: cytosol
Enzyme or catalyst: campesterol 22alpha-hydroxylase, oxidoreductase activity, acting on paired donors, with incorporation or reduction of molecular oxygen, NAD(P)H as one donor, and incorporation of one atom of oxygen (EC 1.14.13)
Campesterol is converted into (22alpha)-hydroxy-campesterol by enzymatic activity of campesterol 22alpha-hydroxylase.
Where:
  (22alpha)-hydroxy-campesterol = (22S)-22-hydroxycampesterol
PMID: 22963251
Next: step 9

(9) (22alpha)-hydroxy-campesterol->(22alpha)-hydroxy-campest-4-en-3-one
Equation: (22alpha)-hydroxy-campesterol => (22alpha)-hydroxy-campest-4-en-3-one
Compartment: cytosol
Next: step 10

(10) (22alpha)-hydroxy-campest-4-en-3-one+NADPH->(22alpha)-hydroxy-5alpha-campestan-3-one+NADP+
Equation: (22alpha)-hydroxy-campest-4-en-3-one + NADPH + H+ => (22alpha)-hydroxy-5alpha-campestan-3-one + NADP+
Compartment: cytosol
Enzyme or catalyst: 3-oxo-5-alpha-steroid 4-dehydrogenase, 3-oxo-5-alpha-steroid 4-dehydrogenase activity (EC 1.3.99.5)
(22alpha)-hydroxy-campest-4-en-3-one is converted into (22alpha)hydroxy-5alpha-campestan-3-one by enzymatic activity of 3-oxo-5-alpha-steroid 4-dehydrogenase.
Where:
  3-oxo-5-alpha-steroid 4-dehydrogenase = any of 3-oxo-5-alpha-steroid 4-dehydrogenase (LOC_OS01G63260.1) (Os01g0851600), 3-oxo-5-alpha-steroid 4-dehydrogenase (LOC_OS01G05670.1) (Os01g0150000), 3-oxo-5-alpha-steroid 4-dehydrogenase (LOC_OS04G48750.1) (Os04g0576800), 3-oxo-5-alpha-steroid 4-dehydrogenase (LOC_OS07G06800.1) (Os07g0162100), 3-oxo-5-alpha-steroid 4-dehydrogenase (LOC_OS07G31140.1) (Os07g0493400)
PMID: 22963251
Next: step 11

(11) (22alpha)-hydroxy-5alpha-campestan-3-one->6-deoxocathasterone
Equation: (22alpha)-hydroxy-5alpha-campestan-3-one => 6-deoxocathasterone
Compartment: cytosol
Next: step 12

(12) 6-deoxocathasterone+O2->6-deoxoteasterone+H2O
Equation: 6-deoxocathasterone + O2 => 6-deoxoteasterone + H2O
Compartment: cytosol
Enzyme or catalyst: 6-deoxocathasterone hydroxylase, oxidoreductase activity, acting on paired donors, with incorporation or reduction of molecular oxygen (EC 1.14)
6-deoxocathasterone is converted into 6-deoxoteasterone by enzymatic activity of 6-deoxoocathasterone hydroxylase.
Where:
  6-deoxocathasterone hydroxylase = any of 6-deoxocathasterone hydroxylase (LOC_Os11g04710) (CYP90A3), 6-deoxocathasterone hydroxylase (LOC_Os12g04480) (CYP90A4)
PMID: 22963251

Participating genes (10): CYP90A3, CYP90A4, CYP90B2, CYP90D2, LOC_Os05g11130, Os01g0150000, Os01g0851600, Os04g0576800, Os07g0162100, Os07g0493400

Pathway: Brassinosteroid biosynthesis II
Plant Reactome R-OSA-1119456; GO: brassinosteroid biosynthetic process (GO:0016132)

Parent pathway: Hormone signaling, transport, and metabolism

brassinosteroid biosynthesis II: C-22 oxidation branch
Developed by Gramene.org